Activity-Dependent Gene Expression in Neurons
Activity-Dependent Gene Expression in Neurons. Philip R. Lee, et al. Neuroscientist. 2021 Aug;27(4):355-366. PMC8246373, F2

Regulation of gene expression in dorsal root ganglion (DRG) neurons by action potential firing patterns. Pathways important in axonal growth and growth-cone signaling are oppositely regulated by the 18/1 and 90/5 stimulus patterns. This suggests that genes in the pathways that are differentially activated by the temporal nature of action potential firing may share transcription factor binding sites that are preferentially responsive to action potential firing patterns. Rac signaling pathways are shown to depict extracellular, cytoplasmic, and nuclear sites of action. Elements of the pathway are up- (11, red) or down-regulated (25, green) depending on the regulation of genes in the pathway. Many downstream signaling pathways affect neurite outgrowth and dynamics and interact through Rac, for example, actin polymerization, translation and membrane ruffling. Reprinted and modified from .

Text mining of the figure suggests these Homo sapiens genes: POR, PC, RHOA, TF
